Phosphatidylcholine biosynthesis in Saccharomyces cerevisiae (strain AWRI1631) (Baker's yeast)

Class: Phospholipid metabolism

Member: Phosphatidylethanolamine N-methyltransferase, gene CHO2, UniProt B5VJA0, EC 2.1.1.17
  a 1,2-diacyl-sn-glycero-3-phosphoethanolamine + S-adenosyl-L-methionine = a 1,2-diacyl-sn-glycero-3-phospho-N-methylethanolamine + S-adenosyl-L-homocysteine + H(+) [RHEA:11164]
  Location: Endoplasmic reticulum membrane; Multi-pass membrane protein
  Function: Catalyzes the first step of the methylation pathway of phosphatidylcholine biosynthesis, the SAM-dependent methylation of phosphatidylethanolamine (PE) to phosphatidylmonomethylethanolamine (PMME).
  Evidence for the pathway: by sequence model
